Pathway figure: B cell-derived cytokines direct the ensuing immune response
Paper: B Cells and Autoantibodies in the Pathogenesis of Multiple Sclerosis and Related Inflammatory Demyelinating Diseases. Katherine A. McLaughlin, et al. Adv Immunol. ;98:121-149. PMC4520528, F2
Possible Homo sapiens genes, matched automatically to the figure's text: HLA-DRB1, LTA, TNF

Caption: B cell-derived cytokines direct the ensuing immune response. Antigen-specific immune responses are perpetuated by collaboration of T and B cells in germinal centers, the formation of which is dependent on production of lymphotoxin α and TNF by activated B cells. The cytokines present during antigen presentation to T cells determine their effector phenotype. In the presence of IL-4, T cells follow the Th2 maturation pathway, which is involved in allergic responses and protective in MS. Expression of IL-12 or TGFβ and IL-6 by APCs lead to differentiation of proinflammatory Th1 and Th17 cells, respectively, which are pathogenic in animal models of MS. These proinflammatory cells can be inhibited by IL-10, produced by APCs and a subset of regulatory T cells.
